Phosphatidylglycerol (S. typhimurium) (cpd29724) in ModelSEED biochemistry

BiGG pg2_ST

Formed in:
- H2O + 0.02 Phosphatidylglycerophosphate (S. typhimurium) <=> Phosphate + 0.02 Phosphatidylglycerol (S. typhimurium) (rxn30515)
Consumed in:
- 0.04 Phosphatidylglycerol (S. typhimurium) <=> Glycerol + 0.02 Cardiolipin (S. typhimurium) (rxn30468)
- H2O + 0.02 Phosphatidylglycerol (S. typhimurium) <=> H+ + 0.69 Palmitate + 0.02 ocdca + 0.13 Myristic acid + 0.04 hexadecenoate + 0.03 octadecenoate + 0.03 octadecynoate + 0.02 acyl-glycerolphosphoglycerol (S. typhimurium) + 0.06 Octadecatetraenoic acid (n-C18:4) (rxn30517)